Receptor: NPY6R
Organism: Homo sapiens

Ligands in cell-cell communication lists:
- NPY (Pro-neuropeptide Y): listed by CellChatDB (via LIANA), CellChatDB v2, LIANA consensus, OmniPath ligrecextra; NPY signalling; secreted signaling; KEGG: hsa04080
- PPY (Pancreatic polypeptide prohormone): listed by CellChatDB (via LIANA), CellChatDB v2, LIANA consensus, OmniPath ligrecextra; NPY signalling; secreted signaling; KEGG: hsa04080
- PYY (Peptide YY): listed by CellChatDB (via LIANA), CellChatDB v2, LIANA consensus, OmniPath ligrecextra; NPY signalling; secreted signaling; KEGG: hsa04080